Mentholactone (cpd18010) in ModelSEED biochemistry

formula C10H18O2, charge 0; SMILES CC(C)[C@@H]1CC[C@@H](C)CC(=O)O1; InChIKey GGAXPLCKKANQED-BDAKNGLRSA-N

Synonyms: (4R,7S)-4-Methyl-7-(1-methylethyl)-2-Oxepanone; (4R,7S)-4-methyl-7-(1-methylethyl)-2-oxepanone; (4R,7S)-4-methyl-7-(1-methylethyl)oxepan-2-one; (4R,7S)-4-methyl-7-(propan-2-yl)oxepan-2-one; (4R,7S)-7-Isopropyl-4-methyloxepan-2-one; (4R,7S)-7-isopropyl-4-methyloxepan-2-one; (4R-trans)-4-methyl-7-(1-methylethyl)-2-oxepanone; (4R-trans)-7-isopropyl-4-methyloxepan-2-one

KEGG C18027; MetaCyc CPD-10107; ChEBI 50250

Formed in:
- NADPH + O2 + H+ + l-Menthone => H2O + NADP + Mentholactone (rxn13988, EC 1.14.13.105)
Consumed in:
- H2O + Mentholactone => H+ + 6-Hydroxy-3,7-dimethyloctanoate (rxn15886, EC 3.1.1.83)
- H2O + Mentholactone => H+ + (3R,6S)-6-hydroxy-3,7-dimethyloctanoate (rxn48365)